Organism: Petrotoga mobilis SJ95
Source: RegPrecise 3
Regulator type: RNA regulatory element
Size: 2 genes in 1 operons
Method: comparative genomics reconstruction; positions are relative to the first gene's start codon

Regulated operons:
Operon rplJ-rplL
  Element: AGTAATAACAGATTG... at -151 (score 42.5)
  rplJ (Pmob_0357): LSU ribosomal protein L10p (P0)
  rplL (Pmob_0356): LSU ribosomal protein L7/L12 (P1/P2)

Regulon: L10_leader regulon
Biological process: Ribosome biogenesis
Regulator family: RF00557
Regulog: L10_leader - Thermotogales
